MYH3 (myosin, heavy chain 3, skeletal muscle, embryonic)
Signalling relations curated in SPIKE. Organism: Homo sapiens.

- Member of: MHC (family)